MNXR154719: Metabolism (Formation/Degradation) of ArgCysSer

Reaction: L-serine (MNXM737787) + L-cysteine (MNXM738068) + L-arginine (MNXM739527) = Arginyl-Cystinyl-Serine (MNXM744624) + 2 H2O (WATER)
Mass and charge balanced.
Compounds:
- L-serine (MNXM737787; chebi:33384), C3H7NO3, charge 0, SMILES [NH3+][C@@H](CO)C(=O)[O-]
- L-cysteine (MNXM738068; chebi:35235), C3H7NO2S, charge 0, SMILES [NH3+][C@@H](CS)C(=O)[O-]
- L-arginine (MNXM739527; chebi:32682), C6H15N4O2, charge 1, SMILES NC(=[NH2+])NCCC[C@H]([NH3+])C(=O)[O-]
- Arginyl-Cystinyl-Serine (MNXM744624; biggM:argcysser), C12H25N6O5S, charge 1, SMILES NC(=[NH2+])NCCC[C@@H](N)C(=O)N[C@@H](CS)C(=O)N[C@H](CO)C(=O)O
- H2O (WATER; mnx:WATER), H2O, charge 0, SMILES [H]O[H]

The same reaction in each source database:
- BiGG ARGCYSSERr (Metabolism (Formation/Degradation) of ArgCysSer): L-Arginine + L-Cysteine + L-Serine = 2 H2O H2O + Arginyl-Cystinyl-Serine
- VMH ARGCYSSERr: 2 Water + Arginyl-Cystinyl-Serine => L-cysteine + L-serine + L-arginine
